Paf complex
Homo sapiens, CORUM

hPAF participates in histone H2B monoubiquitiation. In addition, hPAF coordinates events during transcription (initiation, promoter clearance, and elongation) and also events in RNA quality control. The hPAF complex interacts with the hSKI complex.

Synonyms: hPAF complex
Functions: nucleus; DNA-templated transcription
Purification: pull down
Reference: PMID 16307923

Subunits (5):
- CDC73 (cell division cycle 73): Parafibromin
- CTR9 (CTR9 component of Paf1/RNA polymerase II complex): RNA polymerase-associated protein CTR9 homolog
- LEO1 (LEO1 component of Paf1/RNA polymerase II complex): RNA polymerase-associated protein LEO1
- PAF1 (PAF1 component of Paf1/RNA polymerase II complex): RNA polymerase II-associated factor 1 homolog
- SKIC8 (SKI8 subunit of superkiller complex): Superkiller complex protein 8
